Chlorophyll biosynthesis in Prosthecochloris aestuarii (strain DSM 271 / SK 413)

Class: Porphyrin-containing compound metabolism

Member: Glutamyl-tRNA reductase, gene hemA (Paes_1538), UniProt B4S921, EC 1.2.1.70
  (S)-4-amino-5-oxopentanoate + tRNA(Glu) + NADP(+) = L-glutamyl-tRNA(Glu) + NADPH + H(+) [RHEA:12344]
  Function: Catalyzes the NADPH-dependent reduction of glutamyl-tRNA(Glu) to glutamate 1-semialdehyde (GSA).
  Evidence for the pathway: by sequence model
Member: Porphobilinogen deaminase, gene hemC (Paes_1539), UniProt B4S922, EC 2.5.1.61
  4 porphobilinogen + H2O = hydroxymethylbilane + 4 NH4(+) [RHEA:13185]
  Cofactors: dipyrromethane
  Function: Tetrapolymerization of the monopyrrole PBG into the hydroxymethylbilane pre-uroporphyrinogen in several discrete steps.
  Evidence for the pathway: by sequence model
Member: Glutamate-1-semialdehyde 2,1-aminomutase, gene hemL (Paes_0193), UniProt B4S3Q6, EC 5.4.3.8
  (S)-4-amino-5-oxopentanoate = 5-aminolevulinate [RHEA:14265]
  Cofactors: pyridoxal 5'-phosphate
  Location: Cytoplasm
  Evidence for the pathway: by sequence model
